Reaction: UDP + Triglucosyl-1,2 distearoylglycerol = UDP-alpha-D-glucose + Diglucosyl-1,2 distearoylglycerol
Not balanced or not checked.
Compounds:
- UDP (MNXM1102128; chebi:58223), C9H11N2O12P2, charge -3, SMILES O=C1C=CN([C@@H]2O[C@H](COP(=O)([O-])OP(=O)([O-])[O-])[C@@H](O)[C@H]2O)C(=O)N1
- Triglucosyl-1,2 distearoylglycerol (MNXM9180; seedM:cpd15709)
- UDP-alpha-D-glucose (MNXM1364019; chebi:58885), C15H22N2O17P2, charge -2, SMILES O=C1C=CN([C@@H]2O[C@H](COP(=O)([O-])OP(=O)([O-])O[C@H]3O[C@H](CO)[C@@H](O)[C@H](O)[C@H]3O)[C@@H](O)[C@H]2O)C(=O)N1
- Diglucosyl-1,2 distearoylglycerol (MNXM6248; seedM:cpd15730)

The same reaction in each source database:
- ModelSEED: UDP-glucose + Diglucosyl-1,2 distearoylglycerol = UDP + Triglucosyl-1,2 distearoylglycerol

Names: stearoyl-UDP-glucosyltransferase (triglucosyl)

Source identifiers: ModelSEED rxn10246
MetaNetX MNXR144693
